Organism: Anoxybacillus flavithermus (strain DSM 21510 / WK1)

Member: Phospho-N-acetylmuramoyl-pentapeptide-transferase, gene mraY (Aflv_1833), UniProt B7GGI5, EC 2.7.8.13
  UDP-N-acetyl-alpha-D-muramoyl-L-alanyl-gamma-D-glutamyl-meso-2,6-diaminopimeloyl-D-alanyl-D-alanine + di-trans,octa-cis-undecaprenyl phosphate = di-trans,octa-cis-undecaprenyl diphospho-N-acetyl-alpha-D-muramoyl-L-alanyl-D-glutamyl-meso-2,6-diaminopimeloyl-D-alanyl-D-alanine + UMP [RHEA:28386]
  Cofactors: Mg(2+)
  Location: Cell membrane; Multi-pass membrane protein
  Function: Catalyzes the initial step of the lipid cycle reactions in the biosynthesis of the cell wall peptidoglycan: transfers peptidoglycan precursor phospho-MurNAc-pentapeptide from UDP-MurNAc-pentapeptide onto the lipid carrier undecaprenyl phosphate, yielding undecaprenyl-pyrophosphoryl-MurNAc-pentapeptide, known as lipid I.
  Evidence for the pathway: by sequence model
Member: UDP-N-acetylenolpyruvoylglucosamine reductase, gene murB (Aflv_1829), UniProt B7GGI1, EC 1.3.1.98
  UDP-N-acetyl-alpha-D-muramate + NADP(+) = UDP-N-acetyl-3-O-(1-carboxyvinyl)-alpha-D-glucosamine + NADPH + H(+) [RHEA:12248]
  Cofactors: FAD
  Location: Cytoplasm
  Function: Cell wall formation.
  Evidence for the pathway: by sequence model
Member: UDP-N-acetylmuramate--L-alanine ligase, gene murC (Aflv_0451), UniProt B7GK78, EC 6.3.2.8
  UDP-N-acetyl-alpha-D-muramate + L-alanine + ATP = UDP-N-acetyl-alpha-D-muramoyl-L-alanine + ADP + phosphate + H(+) [RHEA:23372]
  Location: Cytoplasm
  Evidence for the pathway: by sequence model
Member: UDP-N-acetylglucosamine--N-acetylmuramyl-(pentapeptide) pyrophosphoryl-undecaprenol N-acetylglucosamine transferase, gene murG (Aflv_1830), UniProt B7GGI2, EC 2.4.1.227
  di-trans,octa-cis-undecaprenyl diphospho-N-acetyl-alpha-D-muramoyl-L-alanyl-D-glutamyl-meso-2,6-diaminopimeloyl-D-alanyl-D-alanine + UDP-N-acetyl-alpha-D-glucosamine = di-trans,octa-cis-undecaprenyl diphospho-[N-acetyl-alpha-D-glucosaminyl-(1->4)]-N-acetyl-alpha-D-muramoyl-L-alanyl-D-glutamyl-meso-2,6-diaminopimeloyl-D-alanyl-D-alanine + UDP + H(+) [RHEA:31227]
  Location: Cell membrane; Peripheral membrane protein; Cytoplasmic side
  Evidence for the pathway: by sequence model

Pathway: peptidoglycan biosynthesis (cell wall biogenesis) in Anoxybacillus flavithermus (strain DSM 21510 / WK1).
